DPY19L2P1
Organism: Homo sapiens
Identifier: Q6NXN4
Protein name: Putative C-mannosyltransferase DPY19L2P1

Regulation collected from pathway and interaction resources:
1. FOXP3 (Forkhead box protein P3) regulates transcription of DPY19L2P1 [HTRIdb; PMID 20554955]

Intercellular roles and location: intracellular, transmembrane, transmembrane predicted